# [Methionine synthase]-methylcob(III)alamin
KEGG compound C06410

Properties
- Formula: C63H92CoN13O14P. C7H8N4O2R2

Reactions
- 2 S-Adenosyl-L-methionine + 2 [Methionine synthase]-cob(II)alamin + NADPH + H+ <=> 2 [Methionine synthase]-methylcob(III)alamin + 2 S-Adenosyl-L-homocysteine + NADP+ (R05182, EC 1.16.1.8)

Pathways
- Cobalamin transport and metabolism (map04980)

Networks
- Cobalamin transport and metabolism (nt06538)

Comment
- Generic compound in reaction hierarchy

Cross-references
- PubChem: 8645
